Reaction: pyruvate + Carboxylic acid = a 3-acylpyruvate + H2O
Not balanced or not checked.
Compounds:
- pyruvate (MNXM23; chebi:15361), C3H3O3, charge -1, SMILES CC(=O)C(=O)[O-]
- Carboxylic acid (MNXM739620; seedM:cpd00049), CHO2*, charge 0, SMILES [*]C(=O)O[H]
- a 3-acylpyruvate (MNXM5510; chebi:57278), C4H2O4*, charge -1, SMILES [*]C(=O)CC(=O)C(=O)[O-]
- H2O (WATER; mnx:WATER), H2O, charge 0, SMILES [H]O[H]

The same reaction in each source database:
- ModelSEED: H2O + 3-Acylpyruvate = Pyruvate + Carboxylic acid + H+

Names: 3-Acylpyruvate acylhydrolase; R00543; acylpyruvate hydrolase
EC numbers: 3.7.1.5 (acylpyruvate hydrolase)
Source identifiers: ModelSEED rxn05856
MetaNetX MNXR146959
